A drug

Properties
Formula: C22H27FO5
Exact mass: 390.1843
Mol weight: 390.44

Efficacy
Anti-inflammatory, Glucocorticoid receptor agonist

Targets
NR3C1 (GR)

Pathways of the targets
Neuroactive ligand-receptor interaction (hsa04080)

Class
Anti-inflammatory
DG01955  Corticosteroid
DG02068  Glucocorticoid

The drug described above: Fluocortin (INN)
KEGG drug D07972

Classification
Anatomical Therapeutic Chemical (ATC) classification > D DERMATOLOGICALS > D07 CORTICOSTEROIDS, DERMATOLOGICAL PREPARATIONS > D07A CORTICOSTEROIDS, PLAIN > D07AB Corticosteroids, moderately potent (group II) > D07AB04 Fluocortin
Drug groups > Anti-inflammatory > DG01955  Corticosteroid > DG02068  Glucocorticoid > DG00413  Fluocortin
Target-based classification of drugs > Nuclear receptors > Estrogen like receptors > 3-Ketosteroid receptor > NR3C1 (GR)

Comment
Same as: C21553
ATC code: D07AB04
Chemical structure group: DG00413

Cross-references
CAS: 33124-50-4
PubChem: 96024667
LigandBox: D07972
NIKKAJI: J17.579J
